Complex: High-throughput cluster 159
Organism: Saccharomyces cerevisiae S288C
Source: YHTP2008, clusters from affinity purification and mass spectrometry

Subunits:
- TRM7
- YMR259C
- YPL183C